NAPSA (Homo sapiens): relations recorded in Comparative Toxicogenomics Database
Pathway Commons computed the links between genes from records about chemicals. Many just mean that two genes share a chemical or a treatment in the cited papers.

NAPSA has its expression controlled by PPARA [PMID 19710929].
NAPSA is affected by 17beta-estradiol [PMID 31614463]; 2-palmitoylglycerol [PMID 37199045]; all-trans-retinoic acid [PMID 31600526]; benzo[a]pyrene [PMID 27901495]; cisplatin [PMID 27392435]; pirinixic acid [PMID 19710929].